Kinetic measurements of one enzymatic reaction
Homo sapiens: unspecific monooxygenase (EC 1.14.14.1), CYP1A2 (P05177). Source: Functional characterization of four allelic variants of human cytochrome P450 1A2 (PMID 14725854).
  - forward direction; recombinant; pH 7.4, 37 °C; kcat/Km(2-Amino-3-methylimidazo[4,5-f]quinoline) 4500 M^-1 s^-1, Km(2-Amino-3-methylimidazo[4,5-f]quinoline) 2.1e-05 ± 2e-06 M, concentration(2-Amino-3-methylimidazo[4,5-f]quinoline) 0 to 0.0002 M, kcat 0.09667 ± 0.001667 s^-1, concentration(unknown compound) 1e-07 M
  - forward direction

Reaction: H+ + NADPH + O2 + 2-Amino-3-methylimidazo[4,5-f]quinoline <-> H2O + NADP+ + 2-Hydroxyamino-3-methylimidazo[4,5-f]quinoline (SABIO-RK)
MetaNetX Reaction: MNXR131970